Biosynthesis of jamaicamide A, jamaicamide B, jamaicamide C in Lyngbya majuscula

Organism: Lyngbya majuscula (NCBI taxon 158786)
Biosynthetic class: NRPS, Type I; PKS
Locus: AY522504.1. Evidence linking the locus to the compound: Heterologous expression [doi:10.1016/j.chembiol.2004.03.030]; Gene expression correlated with compound production [doi:10.1016/j.chembiol.2004.03.030]
Annotation: completeness complete, quality questionable.

Compounds
jamaicamide A: C27H36BrClN2O4, 566.1547 Da; SMILES CO\C(CCNC(=O)CC\C=C\C(C)CC\C(CCCC#CBr)=C\Cl)=C\C(=O)N1C(C)C=CC1=O; bioactivity: Cytotoxicity; structure evidence: NMR [doi:10.1016/j.chembiol.2004.03.030]; database ids npatlas:NPA013036, cyanometdb:CyanoMetDB_1360
jamaicamide B: C27H37ClN2O4, 488.2442 Da; SMILES CO\C(CCNC(=O)CC\C=C\C(C)CC\C(CCCC#C)=C\Cl)=C\C(=O)N1C(C)C=CC1=O; bioactivity: Cytotoxicity; structure evidence: NMR [doi:10.1016/j.chembiol.2004.03.030]; database ids cyanometdb:CyanoMetDB_1358, pubchem:49787032, npatlas:NPA0374, npatlas:NPA000374
jamaicamide C: C27H39ClN2O4, 490.2598 Da; SMILES CO\C(CCNC(=O)CC\C=C\C(C)CC\C(CCCC=C)=C\Cl)=C\C(=O)N1C(C)C=CC1=O; bioactivity: Cytotoxicity; structure evidence: NMR [doi:10.1016/j.chembiol.2004.03.030]; database ids cyanometdb:CyanoMetDB_1352, npatlas:NPA01111, pubchem:49787033, npatlas:NPA001111

Genes, in cluster order
AAS98794.1 (804 aa, + strand): sucrose synthase. predicted role: biosynthetic, additional; domains Glycos_transf_1
AAS98795.1 (117 aa, - strand): hypothetical protein
AAS98796.1 (207 aa, - strand): putative transposase
AAS98797.1 (191 aa, - strand): transposase
AAS98774.1 (592 aa, + strand): JamA. predicted role: biosynthetic, additional; domain order CAL_domain
AAS98775.1 (321 aa, + strand): JamB
AAS98798.1 (100 aa, + strand): JamC. predicted role: biosynthetic, additional; domain order PP-binding
AAS98776.1 (683 aa, + strand): JamD
JamE (AAS98777.1; 1730 aa, + strand): PKS. predicted role: biosynthetic; domain order PKS_KS(Hybrid-KS) - PKS_AT - Hal - ACP_beta - ACP_beta - ACP_beta
AAS98799.1 (79 aa, + strand): acyl carrier protein. predicted role: biosynthetic, additional; domain order PP-binding
JamG (AAS98778.1; 408 aa, + strand): ketosynthase/decarboxylase. predicted role: biosynthetic; domain order PKS_KS(Iterative-KS)
JamH (AAS98779.1; 419 aa, + strand): HMGCS-like. predicted role: biosynthetic; domains Chal_sti_synt_N
AAS98780.1 (254 aa, + strand): JamI. predicted role: biosynthetic, additional; domain order ECH
JamJ (AAS98781.1; 3302 aa, + strand): enoyl hydratase/isomerase/PKS. predicted role: biosynthetic; domain order ECH - PKS_ER - PKS_KS(Trans-AT-KS) - PKS_AT - PKS_DH2 - cMT - PKS_ER - PKS_KR - PKS_PP
JamK (AAS98782.1; 1697 aa, + strand): PKS. predicted role: biosynthetic; domain order PKS_KS(Hybrid-KS) - PKS_AT - PKS_KR - PKS_PP
JamL (AAS98783.1; 3935 aa, + strand): PKS/NRPS. predicted role: biosynthetic; domain order PKS_KS(Hybrid-KS) - PKS_AT - PKS_DH2 - PKS_ER - PKS_KR - PKS_PP - Condensation_LCL - AMP-binding - PCP
JamM (AAS98784.1; 999 aa, + strand): PKS. predicted role: biosynthetic; domain order PKS_KS(Hybrid-KS) - PKS_AT
JamN (AAS98785.1; 488 aa, + strand): PKS. predicted role: biosynthetic, additional; domain order oMT - PKS_PP
JamO (AAS98786.1; 1158 aa, + strand): NRPS. predicted role: biosynthetic; domain order Condensation_LCL - AMP-binding - PCP
JamP (AAS98787.1; 1808 aa, + strand): PKS/TE. predicted role: biosynthetic; domain order PKS_KS(Hybrid-KS) - PKS_AT - PKS_KR - PCP - Thioesterase
JamQ (AAS98788.1; 442 aa, - strand): cyclization. predicted role: biosynthetic, additional; domain order Condensation_LCL
AAS98789.1 (238 aa, - strand): hypothetical protein. predicted role: other
AAS98790.1 (207 aa, - strand): putative transposase. predicted role: other
AAS98792.1 (148 aa, - strand): hypothetical protein
AAS98791.1 (381 aa, - strand): choloylglycine hydrolase-like protein
AAS98793.1 (146 aa, - strand): hypothetical protein

Assembly line
Module Unk01 on JamO (NRPS type1): adenylation selecting alanine. inactive

References: PMID 21393570, PMID 19951434, PMID 19494914, PMID 16460000, doi:10.1016/j.chembiol.2004.03.030